Curated chemical-gene interactions, Comparative Toxicogenomics Database
Organism: Homo sapiens

The compound results in increased activity of protein:
- CASP8 (PMID 24403256)

The compound results in decreased activity of protein:
- PLK1 (PMID 24748653)

Interactions in context:
- the compound inhibits the reaction [Arsenic Trioxide results in decreased expression of NOTCH1 protein] (PMID 31597699)
- the compound inhibits the reaction [Nocodazole results in decreased expression of NOTCH1 protein] (PMID 31597699)
- the compound inhibits the reaction [Arsenic Trioxide results in increased phosphorylation of PLK1 protein] (PMID 31597699)

Compound: BI 2536 (MeSH C518477)
